Coq9, coenzyme Q9 (Rattus norvegicus)
=====================================

Lipid-related gene in the LIPID MAPS Proteome Database (LMP013578). Gene ID 498909. UniProt Q68FT1.

Alternate names: ubiquinone biosynthesis protein COQ9, mitochondrial; coenzyme Q9 homolog;
Map Location: 19p12
Function: Involved in the biosynthesis of coenzyme Q
Pathway: Cofactor biosynthesis; ubiquinone biosynthesis.
Similarity: Belongs to the COQ9 family
Subcellular Location: Mitochondrion .
GO process: mitochondrial electron transport, NADH to ubiquinone (IEA); ubiquinone biosynthetic process (IEA)
GO component: mitochondrion (IEA)
Domains: COQ9; Ubiquinone biosynthesis protein COQ9